Reactions and enzymes of one metabolic pathway
- cyanidin 3-O-rutinoside 5-O-glucosyltransferase (EC 2.4.1.116); anthocyanidin 3-O-glucoside 5-O-glucosyltransferase (EC 2.4.1.298): UDP-alpha-D-glucose + cyanidin-3-O-rutinoside = UDP + cyanidin 3-O-rutinoside 5-O-beta-D-glucoside
   note: cyanidin 3-O-rutinoside 5-O-glucosyltransferase; natural substrates
   ids: KEGG R06819; MetaCyc 2.4.1.116-RXN; BRENDA BR44146
- delphinidin 3,5-di-O-glucoside 3'-O-glucosyltransferase (EC 2.4.1.238): UDP-alpha-D-glucose + delphinidin 3,5-di-O-beta-D-glucoside = UDP + delphinidin 3,3',5-tri-O-beta-D-glucoside
   note: natural substrates
   ids: KEGG R07912; MetaCyc RXN-8231; SABIO-RK 13276,13277; BRENDA BR48515
- delphinidin 3,5-di-O-glucoside 3'-O-glucosyltransferase (EC 2.4.1.238); anthocyanidin 3-O-glucoside 5-O-glucosyltransferase (EC 2.4.1.298): UDP-alpha-D-glucose + delphinidin 3-O-glucosyl-5-O-(6-O-caffeoylglucoside) = UDP + delphinidin 3-O,3'-O-di-beta-D-glucosyl-5-O-(6-O-caffeoyl-beta-D-glucoside)
   note: natural substrates
   ids: KEGG R07923; MetaCyc RXN-8234; BRENDA BS374826
-  (EC 2.4.1); anthocyanidin 3-O-glucoside 5-O-glucosyltransferase (EC 2.4.1.298): UDP-alpha-D-glucose + cyanidin 3-O-(6-O-(4-coumaroyl)-beta-D-glucoside) = UDP + cyanidin 3-O-(6-O-(4-coumaroyl)-beta-D-glucosyl)-5-O-beta-D-glucoside
   note: natural substrates
   ids: KEGG R06547; MetaCyc RXN-8205; BRENDA BS422092
- anthocyanidin 3-O-glucoside 5-O-glucosyltransferase (EC 2.4.1.298): UDP-alpha-D-glucose + delphinidin 3-O-beta-D-glucoside = UDP + delphinidin 3,5-di-O-beta-D-glucoside
   note: natural substrates
   ids: KEGG R07911; MetaCyc RXN-8228; BRENDA BS422098
-  (EC 2.4.1); anthocyanidin 3-O-glucoside 5-O-glucosyltransferase (EC 2.4.1.298): UDP-alpha-D-glucose + pelargonidin 3-O-beta-D-glucoside = UDP + pelargonidin 3,5-di-O-beta-D-glucoside
   note: natural substrates
   ids: KEGG R07874; MetaCyc RXN-7828; BRENDA BS422102
-  (EC 2.4.1); anthocyanidin 3-O-glucoside 2''-O-glucosyltransferase (EC 2.4.1.297): UDP-alpha-D-glucose + cyanidin 3-O-beta-D-glucoside = UDP + cyanidin 3-O-sophoroside
   note: natural substrates
   ids: KEGG R07878; MetaCyc RXN-8176; BRENDA BS435913
-  (EC 2.4.1); anthocyanidin 3-O-glucoside 2''-O-glucosyltransferase (EC 2.4.1.297): UDP-alpha-D-glucose + delphinidin 3-O-beta-D-glucoside = UDP + delphinidin 3-O-sophoroside
   note: natural substrates
   ids: KEGG R07879; MetaCyc RXN-8178; BRENDA BS435915
- cyanidin 3-O-rutinoside 5-O-glucosyltransferase (EC 2.4.1.116): UDP-alpha-D-glucose + pelargonidin 3-O-(6-O-alpha-L-rhamnosyl)-beta-D-glucoside = UDP + pelargonidin 3-O-(6-O-alpha-L-rhamnosyl)-beta-D-glucosyl-5-O-beta-D-glucoside
   note: cyanidin 3-O-rutinoside 5-O-glucosyltransferase; natural substrates
   ids: KEGG R06803; MetaCyc RXN-7832; BRENDA BS321997
- anthocyanin 5-O-glucoside 6'''-O-malonyltransferase (EC 2.3.1.172): malonyl-CoA + pelargonidin 3-O-(6-caffeoyl-beta-D-glucoside) 5-O-beta-D-glucoside = CoA + 4'''-demalonylsalvianin
   note: anthocyanin 5-O-glucoside 6'''-O-malonyltransferase; natural substrates
   ids: KEGG R06799; MetaCyc 2.3.1.172-RXN; BRENDA BR48509
- pelargonidin 3-O-(6-caffeoylglucoside) 5-O-(6-O-malonylglucoside) 4'''-malonyltransferase (EC 2.3.1.214); acetyl-CoA-benzylalcohol acetyltransferase (EC 2.3.1.224): malonyl-CoA + 4'''-demalonylsalvianin = CoA + salvianin
   note: natural substrates
   ids: KEGG R06800; MetaCyc RXN-8139; SABIO-RK 6375; BRENDA BR50406
- anthocyanin 6''-O-malonyltransferase (EC 2.3.1.171): malonyl-CoA + delphinidin 3-O-beta-D-glucoside = CoA + delphinidin 3-O-(6-malonyl-beta-D-glucoside)
   note: natural substrates
   ids: KEGG R07938; MetaCyc RXN-8206; BRENDA BS371031
- anthocyanin 6''-O-malonyltransferase (EC 2.3.1.171): malonyl-CoA + cyanidin 3-O-beta-D-glucoside = CoA + cyanidin 3-O-(6-O-malonyl-beta-D-glucoside)
   note: anthocyanin 6''-O-malonyltransferase; natural substrates
   ids: KEGG R06817; MetaCyc RXN-15335; BRENDA BS373738
- anthocyanin 6''-O-malonyltransferase (EC 2.3.1.171): malonyl-CoA + pelargonidin 3-O-beta-D-glucoside = CoA + pelargonidin 3-O-(6-O-malonyl-beta-D-glucoside)
   note: anthocyanin 6''-O-malonyltransferase; natural substrates
   ids: KEGG R06801; MetaCyc RXN-7834; BRENDA BS373741
- anthocyanin 5-O-glucoside 6'''-O-malonyltransferase (EC 2.3.1.172): malonyl-CoA + shisonin = CoA + 6'''-malonylshisonin
   note: anthocyanin 5-O-glucoside 6'''-O-malonyltransferase; natural substrates
   ids: KEGG R07910; MetaCyc RXN-8171; SABIO-RK 13601; BRENDA BS373745
-  (EC 2.3.1): Cyanidin 3-O-(6-O-malonyl-beta-D-glucoside) + Malonyl-CoA <=> Cyanidin 3-O-3'',6''-O-dimalonylglucoside + CoA
   note: malonyl-CoA:anthocyanidin 3-O-glucoside-3'',6''-O-dimalonyltransferase; natural substrates
   ids: KEGG R07885; MetaCyc RXN-15336
-  (EC 2.3.1): Pelargonidin 3-O-(6-O-malonyl-beta-D-glucoside) + Malonyl-CoA <=> Pelargonidin 3-O-3'',6''-O-dimalonylglucoside + CoA
   note: malonyl-CoA:anthocyanidin 3-O-glucoside-3'',6''-O-dimalonyltransferase; natural substrates
   ids: KEGG R07884
-  (EC 2.3.1): Delphinidin 3-O-(6''-O-malonyl)-beta-D-glucoside + Malonyl-CoA <=> Delphinidin 3-O-3'',6''-O-dimalonylglucoside + CoA
   note: malonyl-CoA:anthocyanidin 3-O-glucoside-3'',6''-O-dimalonyltransferase; natural substrates
   ids: KEGG R07886
- no enzyme assigned; delphinidin 3,5-di-O-glucoside 3'-O-glucosyltransferase (EC 2.4.1.238); delphinidin 3',5'-O-glucosyltransferase (EC 2.4.1.249): UDP-glucose + delphinidin 3-O-(6''-O-malonyl)-beta-D-glucoside = UDP + delphinidin 3-O-(6''-O-malonyl)-beta-D-glucoside-3'-O-beta-D-glucoside
   note: Ternatins are a group of polyacetylated delphinidin glucosides that confer blue color to the petals of butterfly pea (|FRAME: TAX-43366|). This enzyme catalyses two reactions in the biosynthesis of |FRAME: CPD-7864|: the conversion of |FRAME: CPD-7862| to |FRAME: CPD-7870|d, followed by the conversion of the later to |FRAME: CPD-7864|, by transferring two glucosyl groups in a stepwise manner |CITS: [17668234]|.; natural substrates
   ids: KEGG R07913; MetaCyc RXN-8208; BRENDA BR49033
- anthocyanidin 3-O-glucosyltransferase (EC 2.4.1.115); flavonol 3-O-glucosyltransferase (EC 2.4.1.91) [Arabidopsis thaliana UGT71B1, UGT71C1, UGT71C4, UGT71D1, UGT73B3, UGT73B4, UGT73B5, UGT78D2, UGT76E12, UGT89B1]: UDP-glucose + pelargonidin = UDP + pelargonidin 3-O-glucoside
   note: anthocyanidin 3-O-glucosyltransferase; natural substrates
   ids: KEGG R06534; MetaCyc PELUDP-RXN; BRENDA BS321994
- anthocyanidin 3-O-glucosyltransferase (EC 2.4.1.115); delphinidin 3,5-di-O-glucoside 3'-O-glucosyltransferase (EC 2.4.1.238); flavonol 3-O-glucosyltransferase (EC 2.4.1.91) [Arabidopsis thaliana UGT71B1, UGT71C1, UGT71C4, UGT71D1, UGT73B3, UGT73B4, UGT73B5, UGT78D2, UGT76E12, UGT89B1]: UDP-glucose + delphinidin = UDP + delphinidin 3-O-glucoside
   note: anthocyanidin 3-O-glucosyltransferase; natural substrates
   ids: KEGG R06536; MetaCyc RXN-7815; BRENDA BS321995,BS374827
- cyanidin 3-O-rutinoside 5-O-glucosyltransferase (EC 2.4.1.116); anthocyanidin 3-O-glucoside 5-O-glucosyltransferase (EC 2.4.1.298): UDP-glucose + cyanidin-3-O-glucoside = UDP + cyanidin-3,5-diglucoside
   note: natural substrates
   ids: KEGG R06546; MetaCyc RXN-8169; SABIO-RK 14342; BRENDA BS374820
-  (EC 2.4.1); flavonol-3-O-glucoside glucosyltransferase (EC 2.4.1.239); anthocyanidin 3-O-glucoside 2''-O-glucosyltransferase (EC 2.4.1.297): UDP-glucose + pelargonidin 3-O-beta-D-glucoside = UDP + pelargonidin 3-O-beta-D-glucosyl-(1-2)-beta-D-glucoside
   note: natural substrates
   ids: KEGG R07877; MetaCyc RXN-8177; BRENDA BS374858
- no enzyme assigned; delphinidin 3',5'-O-glucosyltransferase (EC 2.4.1.249): UDP-glucose + delphinidin 3-O-(6''-O-malonyl)-beta-D-glucoside-3'-O-beta-D-glucoside = UDP + delphinidin 3-O-(6''-O-malonyl)-beta-D-glucoside-3',5'-di-O-beta-D-glucoside
   note: Ternatins are a group of polyacetylated delphinidin glucosides that confer blue color to the petals of butterfly pea (|FRAME: TAX-43366|). This enzyme catalyses two reactions in the biosynthesis of |FRAME: CPD-7864|: the conversion of |FRAME: CPD-7862| to |FRAME: CPD-7870|d, followed by the conversion of the later to |FRAME: CPD-7864|, by transferring two glucosyl groups in a stepwise manner |CITS: [17668234]|.; natural substrates
   ids: KEGG R07914; MetaCyc RXN-8209; BRENDA BR49034
-  (EC 2.4.1): Pelargonidin 3-O-(6-caffeoyl-beta-D-glucoside) + UDP-glucose <=> Pelargonidin 3-O-(6-caffeoyl-beta-D-glucoside) 5-O-beta-D-glucoside + UDP
   note: natural substrates
   ids: KEGG R07875; MetaCyc RXN-8140
- anthocyanidin 3-O-glucosyltransferase (EC 2.4.1.115); cyanidin 3-O-galactosyltransferase (EC 2.4.1.294); flavonol 3-O-glucosyltransferase (EC 2.4.1.91) [Arabidopsis thaliana UGT71B1, UGT71C1, UGT71C4, UGT71D1, UGT73B3, UGT73B4, UGT73B5, UGT78D2, UGT76E12, UGT89B1]: UDPglucose + cyanidin = UDP + cyanidin 3-O-glucoside
   note: anthocyanidin 3-O-glucosyltransferase; natural substrates
   ids: KEGG R06535; MetaCyc RXN1F-775; BRENDA BS321992
-  (EC 2.4.1): Cyanidin <=> Cyanidin 5-O-glucoside
   note: 5-glucosyltransferase; natural substrates
   ids: KEGG R07908
- anthocyanidin 3-O-glucoside 6''-O-acyltransferase (EC 2.3.1.215): 4-hydroxycinnamoyl-CoA + delphinidin 3-O-beta-D-glucoside = CoA + delphinidin 3-O-[6-O-(4-hydroxycinnamoyl)-beta-D-glucoside]
   note: natural substrates
   ids: KEGG R07929; BRENDA BS422601
- anthocyanidin 3-O-glucoside 6''-O-acyltransferase (EC 2.3.1.215): caffeoyl-CoA + delphinidin 3-O-beta-D-glucoside = CoA + delphinidin 3-O-[6-O-caffeoyl-beta-D-glucoside]
   note: natural substrates
   ids: KEGG R07926; BRENDA BS423095
-  (EC 2.3.1); anthocyanidin 3-O-glucoside 6''-O-acyltransferase (EC 2.3.1.215): 4-hydroxycinnamoyl-CoA + cyanidin 3-O-beta-D-glucoside = CoA + cyanidin 3-O-[6-O-(4-hydroxycinnamoyl)-beta-D-glucoside]
   note: natural substrates
   ids: KEGG R06544; MetaCyc RXN-15327,RXN-8204; BRENDA BS422599
- anthocyanidin 3-O-glucoside 6''-O-acyltransferase (EC 2.3.1.215): caffeoyl-CoA + cyanidin 3-O-beta-D-glucoside = CoA + cyanidin 3-O-[6-O-caffeoyl-beta-D-glucoside]
   note: natural substrates
   ids: KEGG R07928; MetaCyc RXN-16783; BRENDA BS423093
-  (EC 2.4.1); hesperetin 7-O-glucoside 6''-O-rhamnosyltransferase (EC 2.4.1.B53): UDP-L-rhamnose + cyanidin 3-O-beta-D-glucoside = UDP + cyanidin 3-O-[alpha-L-rhamnosyl-(1->6)-beta-D-glucoside]
   note: UDP-rhamnose:anthocyanidin-3-glucoside rhamnosyltransferase; UDP-rhamnose:cyanidin-3-glucoside-6"-O-rhamnosyltransferase; natural substrates
   ids: KEGG R06818; MetaCyc RXN-15355,RXN-5062; BRENDA BS424288
-  (EC 2.3.1); anthocyanidin 3-O-glucoside 6''-O-acyltransferase (EC 2.3.1.215): 4-hydroxycinnamoyl-CoA + cyanidin 3,5-O-beta-D-diglucoside = CoA + cyanidin 3-O-[6-O-(4-hydroxycinnamoyl)-beta-D-glucosyl]-5-O-beta-D-glucoside
   note: anthocyanin 3-aromatic acyltransferase; natural substrates
   ids: KEGG R06545; MetaCyc RXN-8170; BRENDA BS422598
-  (EC 2.3.1); anthocyanidin 3-O-glucoside 6''-O-acyltransferase (EC 2.3.1.215): caffeoyl-CoA + pelargonidin 3,5-O-beta-D-diglucoside = CoA + pelargonidin 3-O-[6-O-caffeoyl-beta-D-glucoside]-5-O-beta-D-glucoside
   note: natural substrates
   ids: KEGG R07876; MetaCyc RXN-8138; BRENDA BS423098
- anthocyanin 5-(6'''-hydroxycinnamoyltransferase) (EC 2.3.1.153): delphinidin 3,5-di-O-beta-D-glucoside + caffeoyl-CoA = CoA + delphinidin 3-O-beta-D-glucosyl-5-O-(6-O-caffeoyl-beta-D-glucoside)
   note: natural substrates
   ids: KEGG R07944; MetaCyc RXN-8233; BRENDA BS7663
- anthocyanin 5-(6'''-hydroxycinnamoyltransferase) (EC 2.3.1.153): cyanidin-3,5-O-beta-D-diglucoside + caffeoyl-CoA = CoA + cyanidin 3-O-beta-D-glucoside-5-O-(6-O-caffeoyl)-beta-D-glucoside
   note: natural substrates
   ids: KEGG R07931; BRENDA BS7664
- anthocyanin 5-(6'''-hydroxycinnamoyltransferase) (EC 2.3.1.153): Pelargonin + Caffeoyl-CoA <=> Pelargonidin 3-glucoside 5-caffeoylglucoside + CoA
   note: natural substrates
   ids: KEGG R07930; MetaCyc RXN-7842
-  (EC 2.3.1); anthocyanidin 3-O-glucoside 6''-O-acyltransferase (EC 2.3.1.215): Pelargonidin 3-O-glucoside + Caffeoyl-CoA <=> Pelargonidin 3-O-(6-caffeoyl-beta-D-glucoside) + CoA
   note: natural substrates
   ids: KEGG R07873; MetaCyc RXN-7997
-  (EC 2.4.1): Delphinidin 3-O-glucoside + UDP-L-rhamnose <=> Delphinidin 3-O-rutinoside + UDP
   note: UDP rhamnose:anthocyanidin-3-glucoside rhamnosyltransferase; natural substrates
   ids: KEGG R07903; MetaCyc RXN-15350
-  (EC 2.4.1): Pelargonidin 3-O-glucoside + UDP-L-rhamnose <=> Pelargonidin 3-O-rutinoside + UDP
   note: enzymes not yet characterized; natural substrates
   ids: KEGG R06802; MetaCyc RXN-7830
- cyanidin-3-O-glucoside 2''-O-glucuronosyltransferase (EC 2.4.1.254): UDP-D-glucuronate + cyanidin-3-O-(6-O-malonyl-beta-D-glucoside) = UDP + cyanidin 3-O-(2-O-beta-D-glucuronosyl-6-O-malonyl-beta-D-glucoside)
   note: UDP-glucuronic acid:anthocyanin glucuronosyltransferase; natural substrates
   ids: KEGG R07932; BRENDA BS407420
- anthocyanin 5-(6'''-hydroxycinnamoyltransferase) (EC 2.3.1.153): cyanidin-3,5-O-beta-D-diglucoside + 4-coumaroyl-CoA = CoA + cyanidin 3-O-beta-D-glucoside-5-O-(6-O-4-coumaroyl)-beta-D-glucoside
   note: natural substrates
   ids: KEGG R07882; BRENDA BS7666
- anthocyanin 5-(6'''-hydroxycinnamoyltransferase) (EC 2.3.1.153): delphinidin 3,5-di-O-beta-D-glucoside + 4-coumaroyl-CoA = CoA + delphinidin 3-O-beta-D-glucoside-5-O-(6-O-4-coumaroyl)-beta-D-glucoside
   note: natural substrates
   ids: KEGG R07883; BRENDA BS7665
- anthocyanin 5-(6'''-hydroxycinnamoyltransferase) (EC 2.3.1.153): Pelargonin + p-Coumaroyl-CoA <=> Pelargonidin 3-O-beta-D-glucoside 5-O-(6-coumaroyl-beta-D-glucoside) + CoA
   note: natural substrates
   ids: KEGG R07880; MetaCyc RXN-7843
-  (EC 2.3.1); anthocyanidin 3-O-glucoside 6''-O-acyltransferase (EC 2.3.1.215): Pelargonidin 3-O-glucoside + p-Coumaroyl-CoA <=> Pelargonidin 3-(6-p-coumaroyl)glucoside + CoA
   note: natural substrates
   ids: KEGG R07927; MetaCyc RXN-7998
- no enzyme assigned: Cyanidin 3-O-rutinoside <=> Cyanidin-3-(p-coumaroyl)-rutinoside-5-glucoside
   note: anthocyanin 5-O-glucosyltransferase   No genetic locus encoding the 5GT gene has yet been identified.   multi-step reaction   incomplete reaction; natural substrates, multi-step reaction
   ids: KEGG R07900
- no enzyme assigned: Ternatin C5 <=> Ternatin A1
   note: multi-step reaction (acyltransferases and glucosyltransferases)   incomplete reaction; natural substrates, multi-step reaction
   ids: KEGG R07915
-  (EC 2.3.1): Albireodelphin <=> Gentiodelphin
   note: hydroxycinnamoyl-CoA:anthocyanin 3'-O-glucoside-6''-O-hydroxycinnamoyltransferase; natural substrates
   ids: KEGG R07924
- no enzyme assigned: Delphinidin 3,5,3'-triglucoside <=> Gentiodelphin
   note: 5AT and 3'AT   hydroxycinnamoyl-CoA:anthocyanidin 3,5-diglucoside 5-O-glucoside-6'''-O-hydroxycinnamoyltransferase   hydroxycinnamoyl-CoA:anthocyanin 3'-O-glucoside-6''-O-hydroxycinnamoyltransferase; natural substrates
   ids: KEGG R07925
- no enzyme assigned: Delphinidin 3-O-glucoside <=> Petunidin 3-O-glucoside
   note: methyltransferase; natural substrates
   ids: KEGG R06549
- no enzyme assigned: Delphinidin 3-O-glucoside <=> Malvidin 3-O-glucoside
   note: methyltransferase; natural substrates
   ids: KEGG R06550
- no enzyme assigned: Cyanidin 3-O-glucoside <=> Peonidin 3-O-glucoside
   note: methyltransferase; natural substrates
   ids: KEGG R06548
-  (EC 2.4.1): Cyanidin 5-O-glucoside <=> Cyanidin 3,5-O-diglucoside
   note: 3-glucosyltransferase; natural substrates
   ids: KEGG R07909
- no enzyme assigned: Delphinidin 3-O-rutinoside <=> Delphinidin-3-(p-coumaroyl)-rutinoside-5-glucoside
   note: twostep reaction (glucosyltransfer and p-coumaroyltransfer)   incomplete reaction   anthocyanin 5-O-glucosyltransferase   No genetic locus encoding the 5GT gene has yet been identified.; natural substrates
   ids: KEGG R07904
-  (EC 2.1.1): Cyanidin-3-(p-coumaroyl)-rutinoside-5-glucoside <=> Peonidin-3-(p-coumaroyl)-rutinoside-5-glucoside
   note: anthocyanin 3'-methyltransferase; natural substrates
   ids: KEGG R07901
-  (EC 2.1.1): Delphinidin-3-(p-coumaroyl)-rutinoside-5-glucoside <=> Petunidin-3-(p-coumaroyl)-rutinoside-5-glucoside
   note: anthocyanin 3'-methyltransferase; natural substrates
   ids: KEGG R07905
-  (EC 2.1.1): Delphinidin-3-(p-coumaroyl)-rutinoside-5-glucoside <=> Malvidin-3-(p-coumaroyl)-rutinoside-5-glucoside
   note: anthocyanin 3',5'-methyltransferase; natural substrates
   ids: KEGG R07907
-  (EC 2.1.1): Petunidin-3-(p-coumaroyl)-rutinoside-5-glucoside <=> Malvidin-3-(p-coumaroyl)-rutinoside-5-glucoside
   note: anthocyanin 3',5'-methyltransferase; natural substrates
   ids: KEGG R07906
Gene names in square brackets are Swiss-Prot proteins with that EC number.

Pathway: Anthocyanin biosynthesis (KEGG pathway; reactions matched in BKMS-react)